Reaction: all-trans-4-hydroxyretinoate + NADP(+) + H2O = all-trans-retinoate + H(+) + O2 + NADPH
Mass and charge balanced.
Compounds:
- all-trans-4-hydroxyretinoate (MNXM1107685; chebi:134178), C20H27O3, charge -1, SMILES CC1=C(/C=C/C(C)=C/C=C/C(C)=C/C(=O)[O-])C(C)(C)CCC1O
- NADP(+) (MNXM5; chebi:58349), C21H25N7O17P3, charge -3, SMILES NC(=O)C1=CC=C[N+]([C@@H]2O[C@H](COP(=O)([O-])OP(=O)([O-])OC[C@H]3O[C@@H](N4C=NC5=C4N=CN=C5N)[C@H](OP(=O)([O-])[O-])[C@@H]3O)[C@@H](O)[C@H]2O)=C1
- H2O (WATER; mnx:WATER), H2O, charge 0, SMILES [H]O[H]
- all-trans-retinoate (MNXM1364381; chebi:35291), C20H27O2, charge -1, SMILES CC1=C(/C=C/C(C)=C/C=C/C(C)=C/C(=O)[O-])C(C)(C)CCC1
- H(+) (MNXM1; mnx:PROTON), H, charge 1, SMILES [H+]
- O2 (MNXM735438; chebi:15379), O2, charge 0, SMILES O=O
- NADPH (MNXM738702; chebi:57783), C21H26N7O17P3, charge -4, SMILES NC(=O)C1=CN([C@@H]2O[C@H](COP(=O)([O-])OP(=O)([O-])OC[C@H]3O[C@@H](N4C=NC5=C4N=CN=C5N)[C@H](OP(=O)([O-])[O-])[C@@H]3O)[C@@H](O)[C@H]2O)C=CC1

The same reaction in each source database:
- BiGG: H2O H2O + Nicotinamide adenine dinucleotide phosphate + 4 hydroxy retinoic acid = H+ + Nicotinamide adenine dinucleotide phosphate - reduced + O2 O2 + Retinoate
- SABIO-RK: H+ + NADPH + O2 + Retinoate = H2O + NADP+ + 4-Hydroxyretinoic acid
- ModelSEED: NADPH + O2 + H+ + Tretin M = H2O + NADP + all-trans-4-Hydroxyretinoic acid
- VMH: O2 + h + Nicotinamide adenine dinucleotide phosphate - reduced + all-trans-retinoate => Water + Nicotinamide adenine dinucleotide phosphate + 4-Hydroxyretinoic acid
- VMH: O2 + h + Nicotinamide adenine dinucleotide phosphate - reduced + all-trans-retinoate => Water + Nicotinamide adenine dinucleotide phosphate + 4 hydroxy retinoic acid

Names: Retinoic acid hydroxylation (P450); R08392; unspecific monooxygenase
EC numbers: 1.14.13; 1.14.14.1 (unspecific monooxygenase)
Source identifiers: BiGG RAHY, SABIO-RK 7142, ModelSEED rxn11902, VMH HMR_6700, VMH HMR_6701, VMH RAHY
MetaNetX MNXR192028
